MTRNR2L1 (MT-RNR2-like 1)
Signalling relations curated in SPIKE. Organism: Homo sapiens.

- Member of: Humanin (family)